Organism: Homo sapiens
Source: GPCRdb, subfamily

Members (4):
ADORA1, ADORA2A, ADORA2B, ADORA3

Category: Adenosine receptors